Reaction: 6'-Oxokanamycin X + 3 H(+) + H2O2 = kanamycin X + O2
Mass and charge balanced.
Compounds:
- 6'-Oxokanamycin X (MNXM164365; chebi:190254), C18H33N3O12, charge 0, SMILES N[C@@H]1[C@@H](O)[C@@H](O[C@@H]2[C@@H](O)[C@H](O[C@H]3O[C@H](C=O)[C@@H](O)[C@H](O)[C@H]3O)[C@@H](N)C[C@H]2N)O[C@H](CO)[C@H]1O
- H(+) (MNXM1; mnx:PROTON), H, charge 1, SMILES [H+]
- H2O2 (MNXM732620; chebi:16240), H2O2, charge 0, SMILES [H]OO[H]
- kanamycin X (MNXM58923; chebi:72756), C18H38N3O12, charge 3, SMILES [NH3+][C@@H]1[C@@H](O)[C@@H](O[C@@H]2[C@@H](O)[C@H](O[C@H]3O[C@H](CO)[C@@H](O)[C@H](O)[C@H]3O)[C@@H]([NH3+])C[C@H]2[NH3+])O[C@H](CO)[C@H]1O
- O2 (MNXM735438; chebi:15379), O2, charge 0, SMILES O=O

The same reaction in each source database:
- KEGG: Kanamycin X + Oxygen <=> 6'-Oxokanamycin X + Hydrogen peroxide

Names: kanamycin-X:oxygen 6'-oxidoreductase
EC numbers: 1.1.3.-
Source identifiers: KEGG R11267
MetaNetX MNXR114565
